Curated chemical-gene interactions, Comparative Toxicogenomics Database
Organism: Homo sapiens

The compound results in increased activity of protein:
- CAT, SOD1 (PMID 28874085)

The compound results in increased expression of mRNA:
- PGR, TFF1 (PMID 23026265)

Interactions in context:
- the compound analog inhibits the reaction [gamma-Aminobutyric Acid results in increased activity of [GABRA1 protein binds to GABRB2 protein binds to GABRG2 protein]] (PMID 26344803)
- the compound inhibits the reaction [gamma-Aminobutyric Acid results in increased activity of [GABRA1 protein binds to GABRB2 protein binds to GABRG2 protein]] (PMID 26344803)

Effects on cell and tissue processes:
- the compound results in increased apoptotic process, in Brain, Cell Line, Tumor (PMID 28874085)
- the compound results in increased cell death, in Brain, Cell Line, Tumor (PMID 28874085)
- the compound results in increased membrane lipid catabolic process, in Brain, Cell Line, Tumor (PMID 28874085)
- the compound results in increased reactive oxygen species biosynthetic process, in Brain, Cell Line, Tumor (PMID 28874085)

Compound: 1-benzylpiperazine (MeSH C006737)
